# hsa-miR-7975

Organism: Homo sapiens
Source: miRTarBase
Content: experimentally tested microRNA to target interactions; genes are those of the organism named

Weak evidence from HITS-CLIP, PMID 19536157 (2):
FRK, FBXL20

Weak evidence from HITS-CLIP, PMID 23313552 (2):
- RPS21 (ribosomal protein S21)
- SFT2D3 (SFT2 domain containing 3)

Weak evidence from HITS-CLIP, PMID 23824327 (12):
B3GNT7, CYLD, DIO2, FREM1, GALNT10, KANSL1, LAX1, LILRB2, MYOZ3, RAD51, SCN2B, SELENON

Weak evidence from HITS-CLIP, PMID 27418678 (3):
HOXD12, OSTF1, PHETA1

Weak evidence from PAR-CLIP, PMID 20371350 (1):
- NFATC3 (nuclear factor of activated T cells 3)

Weak evidence from PAR-CLIP, PMID 21572407 (6):
- SDHD (succinate dehydrogenase complex subunit D)
- C8orf33 (chromosome 8 open reading frame 33)
- ACVR1 (activin A receptor type 1)
- TOX4 (TOX high mobility group box family member 4)
- RNF157 (ring finger protein 157)
- CASZ1 (castor zinc finger 1)

Weak evidence from PAR-CLIP, PMID 22012620 (4):
- MIA3 (MIA SH3 domain ER export factor 3)
- SMC1A (structural maintenance of chromosomes 1A)
- TNFRSF13C (TNF receptor superfamily member 13C)
- ZFP14 (ZFP14 zinc finger protein)

Weak evidence from PAR-CLIP, PMID 22100165 (3):
DR1, LRAT, TYRP1

Weak evidence from PAR-CLIP, PMID 22291592 (2):
AMPD3 ZNF34

Weak evidence from PAR-CLIP, PMID 23446348 (3):
GULP1, KBTBD8, TRIM35

Weak evidence from PAR-CLIP, PMID 26701625 (1):
FSTL1

Weak evidence from PAR-CLIP, PMID 27292025 (1):
- ABCG8 (ATP binding cassette subfamily G member 8)
